hsa-miR-193b-3p
Homo sapiens, miRTarBase

Content: experimentally tested microRNA to target interactions; genes are those of the organism named

Repressed targets with strong evidence (18):
- CCND1 (cyclin D1): qRT-PCR, Luciferase reporter assay, Western blot, Microarray, Reporter assay;Western blot;qRT-PCR;Microarray;Other (site AGAGGAUGUUCAUAAGGCCAGUA); Luciferase reporter assay, qRT-PCR, Western blot (site AGAGGAUGUUCAUAAGGCCAGUA, AGAGGAUGUUCAUAAGCUAUGGC); Western blot, qRT-PCR; Immunohistochemistry, Luciferase reporter assay, Microarray, qRT-PCR, Western blot; Luciferase reporter assay, Western blot; Luciferase reporter assay, Western blotting, qRT-PCR (site AGAGGAUGUUCAUAAGGCCAGUA); PMID 20304954, 20655737, 27071318, 26129688, 27918099, 37686289
- SHMT2 (serine hydroxymethyltransferase 2): Luciferase reporter assay, Reporter assay;Proteomics (site CCUUCCCCCUACCUGGGCCAGUG, GGAGUGCCCUUCAGA-GCCAGUAG); PMID 21512034
- MCL1 (MCL1 apoptosis regulator, BCL2 family member): Luciferase reporter assay, Western blot (site UGAGAACAGGAAAGUGGCCAGUA, UGAGAACAGGAAAGG); Luciferase reporter assay, qRT-PCR, Western blot (site GAGAACAGGAAAGUGGCCAGUA); Luciferase reporter assay, qRT-PCR, Western blot; PMID 20103677, 25034398, 26526790
- NF1 (neurofibromin 1): qRT-PCR, In situ hybridization, Luciferase reporter assay, Western blot; PMID 23335975
- RAD51 (RAD51 recombinase): ChIP-seq, Luciferase reporter assay, qRT-PCR, Western blot (site ggtataaacagGAGACAGGTCAGTa, ttaaagcaTTTCAGGCCAGTg); PMID 27225532
- MAX (MYC associated transcriptional regulator X): In situ hybridization, RTPCR, Luciferase reporter assay, Microarray, Western blot (site GAGGTTTTGTATTGAGGGCCAGT); PMID 24374827
- MYB (MYB proto-oncogene, transcription factor): Luciferase reporter assay (site GCCAGT); PMID 25231743
- PLAU (plasminogen activator, urokinase): Western blot, Luciferase reporter assay (site AGAUGUCCCUUUCUUGGCCAGUU); Microarray, qRT-PCR, Western blot; PMID 19701247, 23372348
- PRAP1 (proline rich acidic protein 1): Luciferase reporter assay (site AGAUGUCCCUUUCUUGGCCAGUU, AGAUGUCCCUUUCUUCCGGUCUU); Western blot, Luciferase reporter assay (site AGAUGUCCCUUUCUUGUUGGGUU); PMID 21779487, 19701247
- ETS1 (ETS proto-oncogene 1, transcription factor): Luciferase reporter assay, qRT-PCR, Western blot (site UUUAUUAAAUUUUGUGCCAGUAU, UUUAUUAAAUUUUGUCACUGAAAU); Luciferase reporter assay, Western blot; PMID 20655737, 27918099
- PPARGC1A (PPARG coactivator 1 alpha): Luciferase reporter assay, Western blotting, qRT-PCR (site CTAGCGGCCGCGTGTGTCTGAAGACTATCTTTGAAGCAGTATTTCTTTTCCCG); PMID 36835287
- SMAD3 (SMAD family member 3): Luciferase reporter assay, qRT-PCR, Western blot (site UGAUGGGCUAAACAGGCAACUUUU); PMID 24496888
- AKR1C2 (aldo-keto reductase family 1 member C2): Luciferase reporter assay, Reporter assay;Proteomics (site GAAGAAACAUUUGCUAACCAGGCCAGUG); PMID 21512034
- ESR1 (estrogen receptor 1): Luciferase reporter assay, Microarray; PMID 19684618
- KRAS (KRas proto-oncogene, GTPase): In situ hybridization, RTPCR, Luciferase reporter assay, Microarray, Western blot (site TTTTTTTTCCTCTAAGTGCCAGTA); Luciferase reporter assay, Western blot (site UUUUUUCCUCUAAGUGCCAGUA, UUAAAAGAUUAUUUGGGCCAGU); PMID 24374827, 25905463
- YWHAZ (tyrosine 3-monooxygenase/tryptophan 5-monooxygenase activation protein zeta): Luciferase reporter assay, Reporter assay;Proteomics (site UUGUGGCUUCAAAAGGGCCAGUG); PMID 21512034
- STMN1 (stathmin 1): Microarray, luciferasereporterassay, westernblotting, qrt-pcr (site UGGAUUCUAAUACCAGCCAGUU); PMID 32855702
- KIT (KIT proto-oncogene, receptor tyrosine kinase): Luciferase reporter assay; PMID 26603207

Weak evidence from CLASH, PMID 23622248 (415):
FAM50A, NUTF2, MYO5A, SYMPK, PTPRG, HNRNPAB, TIGAR, PRICKLE4, PDHX, MYO18A, UBQLN2, TOLLIP, LMNB1, CHTOP, CIAPIN1, EP300, TPI1, LONP2, MARK2, PABPC1, IRS4, ASH1L, ZNF3, SCLY, THAP7,
SH3BP5, RPL8, PSMA7, PFN1, SNRNP70, MRPL32, ARMC7, HERC1, ALKBH4, H3C15, GCA, TOMM5, ISOC2, CBS, PTEN, SEMA4C, KXD1, RPL22, SF3A1, EBNA1BP2, REEP4, YWHAQ, NUCLEOLIN, TAOK3, AKAP13,
H2AC18, H3C2, COX7C, ESYT1, MDH2, MYH14, HUWE1, ATP13A2, ACACA, FLNA, AP3M2, CAPN15, TRAK2, FASN, H3C10, ANAPC1, ZC3H7B, RPL27A, DRC11, NCOA2, AHSA1, ZYX, SH3GL1, TEAD2, FGF11,
CCT4, METTL16, MAGEB2, DPH1, ACOT9, CNOT1, ARHGAP33, PTPN11, ACTN4, SLC18B1, REPS1, DOK2, SSRP1, HDGF, ODC1, PTRH2, GAREM2, AHDC1, APEH, MTMR4, ZFYVE27, FOXC1, MAP3K3, AAMP, IPO8,
NEIL2, SNRNP200, SUN1, TLE4, DNAJC11, CDK4, STX7, ZNF317, PMAIP1, SCRIB, MBTPS1, MARS1, PAK2, BAZ1B, LMNB2, TRIM28, GPI, EEF2, SINHCAF, SNRPB, G3BP1, PTK7, CHCHD10, ZNF814, MEGF8,
HEATR3, RUSF1, SMG5, FAF1, FAF2, ACTR1A, WNK1, SLC7A6, CDK12, MAZ, GATAD2B, SLC30A1, PRPF31, MFN2, HNRNPH1, NDST1, MEPCE, FBXL18, PRKCA, RB1CC1, ELP3, INKA2, RPL26, INTS15, NFKBIZ,
EPOP, PARP1, LCOR, ABT1, PUS1, H3C4, MAPK1IP1L, SPEN, IWS1, AKT1, MTR, RPL23A, NT5C3B, TRAPPC10, WDR36, PHB2, EXOSC10, TMEM94, TXLNA, CIAO1, ANP32B, STAG2, NUP37, GCC2, H1-4,
SPAG9, KREMEN1, C2CD2, CUL4A, ALDH3A2, RASSF5, UBE2Z, RTL10, HNRNPUL1, DNAJA1, AARS1, SCO1, VCPIP1, AAAS, TRIP12, NDUFS6, UBR1, YARS1, MAPKAPK2, SRSF1, INSIG1, FBXL19, GDI2, DBNL, TPX2,
STRIP1, CRAMP1, RSL1D1, NME4, CCT2, TICAM1, TXNL4A, TSEN34, PPARGC1B, AGO1, HCFC1, GSS, RPL9, COPA, HM13, CDK8, ZNF71, TFG, VAV2, XRCC6, RPS3, NOL6, NFATC2IP, PRPF8, PLS3,
PSMC5, BAG6, ACTG1, ASPNAT, TCFL5, PGAM1, DCPS, HIF1AN, KCTD10, CS, ENKD1, POLR2C, HSPA1L, ESD, PRRC2A, DAZAP1, NSUN2, HSPH1, GMPPB, TRAP1, SF3B3, PHF8, PIP5K1C, CCNY, MCRS1,
H1-5, COL4A1, BICD2, TAF9B, HERC2, WAPL, TWF1, PHRF1, MYH9, DRG2, IL17RD, CTDSPL2, TUBB, EPRS1, EIF1, CHPF2, NPM1, RMDN3, ALDH1A2, NSF, EFTUD2, PRRC2B, TSC1, ARCN1, SPTBN1,
ZBTB43, STX16, EMC1, LAMB1, CYFIP1, SH3BP4, WDR12, BCL9L, BCKDHA, UCHL1, DHX30, AHSA2P, MIB1, GIGYF1, TBC1D9B, DHX37, YDJC, XPO7, NMT1, IRAK1, EIF3M, METTL13, PRPF19, TENM4, SKA3,
KYAT1, ELOA, RPL12, NT5C2, LPGAT1, HNRNPM, RPS18, KLHL22, SLC3A2, DENND4B, SSNA1, EMC6, CTDP1, TDP1, UNC5B, TRIM16L, RNF115, TRMT2A, PEF1, TMEM97, PACSIN2, ATXN7L3, SFPQ, SEPHS2, USP24,
LIN37, TANGO6, KAT6A, ABCF2, PIP4K2A, SOWAHC, FARSB, TUT1, INTS5, PTDSS2, RBM4B, CAPNS1, CDK9, SMC3, RPS10, CDK17, PFKP, ASXL1, EEFSEC, RABGGTB, SLC25A33, DUS1L, RMI1, SLC25A10, NUP214,
RHOV, AMACR, TRRAP, SCAMP4, NFIA, MXRA7, SLC37A4, ENAH, QTRT2, SNRPD3, PELP1, H2AC14, GMPR2, DACT2, GEMIN4, YIPF5, HDHD5, RAB35, NUCKS1, YBX3, RUVBL1, MYBBP1A, TMBIM1, SPTBN2, PEG10,
ATAD2, IPO4, FUNDC2, CIC, SF3B2, CFL1, SARS2, NRARP, BICRA, YIPF3, RAPGEF1, ADARB1, MYO1D, CMTR1, BRCC3, TTLL12, ARID1A, ACBD6, SLC38A2, GOSR1, NONO, XRCC1, HP1BP3, ATAD3C, ANKRD11,
MYL12B, CASC3, HACL2, RPS6KA1, MT-CO1, RPL7L1, GLUD1, PITRM1, SNX18, HSPA1B, SNRK, DNAJA3, MTMR14, TUBGCP6, ALDH7A1

Weak evidence from HITS-CLIP, PMID 19536157 (2):
NQO2, SVOP

Weak evidence from HITS-CLIP, PMID 22473208 (25):
- DYRK2 (dual specificity tyrosine phosphorylation regulated kinase 2)
- CDC50A (cell division cycle 50 P4-ATPase accessory subunit A)
- IRF1 (interferon regulatory factor 1)
- TLN1 (talin 1)
- ILRUN (inflammation and lipid regulator with UBA-like and NBR1-like domains)
- UBFD1 (ubiquitin family domain containing 1)
- WDR82 (WD repeat domain 82)
- TNFRSF1B (TNF receptor superfamily member 1B)
- ALKBH5 (alkB homolog 5, RNA demethylase)
- ASB3 (ankyrin repeat and SOCS box containing 3)
- PPIF (peptidylprolyl isomerase F)
- PTPN9 (protein tyrosine phosphatase non-receptor type 9)
- TRAFD1 (TRAF-type zinc finger domain containing 1)
- MAP3K1 (mitogen-activated protein kinase kinase kinase 1)
- ANKFY1 (ankyrin repeat and FYVE domain containing 1)
- PPP2R5C (protein phosphatase 2 regulatory subunit B'gamma)
- RNF146 (ring finger protein 146)
- C1QBP (complement C1q binding protein)
- ARMC1 (armadillo repeat containing 1)
- NUFIP2 (nuclear FMR1 interacting protein 2)
- SENP5 (SUMO specific peptidase 5)
- TET3 (tet methylcytosine dioxygenase 3)
- SYNRG (synergin gamma)
- GXYLT1 (glucoside xylosyltransferase 1)
- BAZ2A (bromodomain adjacent to zinc finger domain 2A)

Weak evidence from HITS-CLIP, PMID 23313552 (4):
- KDSR (3-ketodihydrosphingosine reductase)
- SANBR (SANT and BTB domain regulator of CSR)
- SLC10A6 (solute carrier family 10 member 6)
- UTP18 (UTP18 small subunit processome component)

Weak evidence from HITS-CLIP, PMID 23824327 (6):
COQ7, FAM221B, LYPLA1, PGM3, PLEKHA2, ZNF384

Weak evidence from HITS-CLIP, PMID 24906430 (1):
PARP15

Weak evidence from HITS-CLIP, PMID 27418678 (1):
- CACFD1 (calcium channel flower domain containing 1)

Weak evidence from Microarray, PMID 20304954 (270):
A4GALT, ABI2, ADCY9, AGPAT1, AIMP2, AP5M1, APCDD1, APOBEC3B, APOLD1, AREL1, ARHGAP11A, ARHGAP19, ASF1B, ASPM, ATOH8, AUNIP, BARD1, BLM, BMAL2, BORA, BRCA1, BTRC, BUB1B, C11orf24, C1QTNF2,
C5, C9orf40, CASP9, CBX1, CCDC28A, CCDC32, CCDC77, CCNA2, CCP110, CDC20, CDC25A, CDC42EP4, CDC6, CDCA2, CDCA4, CDCA5, CDCA7, CDK1, CDK6, CDT1, CENPQ, CENPU, CEP128, CEP41, CEP44,
CHAF1B, CHDH, CHEK1, CHST14, CHTF18, CKAP2L, CLSTN1, CNOT6, COPRS, CPAP, CTDSP2, CYTH1, DAZAP2, DCAF7, DHFRP1, DLEU2, DLX1, DNAJC9, DNMT1, DNMT3A, DONSON, DSCC1, DSN1, E2F1, E2F2,
E2F6, ECT2, EFHD1, EFS, ELK3, ELMO2, ENDOD1, ENOX2, EPDR1, EPHA2, ERFE, ERRFI1, ESPL1, EXO1, EZH2, FAM111A, FAM20B, FANCA, FANCD2, FANCE, FANCG, FANCI, FANCM, FBXO5, FIRRM,
GIMAP2, GINS2, GINS3, GJB2, GLO1, GMNN, GPATCH11, H1-3, HACE1, HASPIN, HAUS8, HELLS, HHAT, HMGB1, HMGCR, HPRT1, HSBP1P2, HYOU1, ITPKA, JADE3, KANK2, KBTBD11, KIF11, KIF15, KIF1B,
KIF22, KMT5A, KNTC1, LEF1, LMCD1, LOC391247, LOXL1, LPCAT1, LRR1, LRRC40, LRRC8A, MAP7D3, MAPK8, MCM10, MCM3, MCM4, MCM6, MCM8, MELK, MND1, MORC4, MPST, MRPL42, MSANTD3, MSH6,
MTFR2, MYBL1, MYLK, NAGA, NCAPG, NCAPH, NCAPH2, NDC80, NF2, NFKB2, NHLRC2, NLRP3, NPPC, NSD2, NSG1, NT5DC3, NTAQ1, NUP58, OIP5, ORC6, PARP16, PCLAF, PCNA, PCNT, PCYOX1L,
PEX11B, PHETA2, PHF19, PHLDA2, PITPNB, PKMYT1, PKN3, PLEK2, PLXNC1, PM20D2, POLA1, POLD1, POLE, POLE2, POLQ, PRIM1, PRNP, PRPF40B, PSIP1, PSMC3IP, PSRC1, PXYLP1, RAC2, RACGAP1, RASSF3,
RBBP5, RBM8A, RCC1, RECQL4, RFC4, RFC5, RFLNB, RRM2, RSF1, RTKN2, RUSC1, SEC31A, SEC61A1, SELENON, SENP1, SEPHS1, SESN2, SFXN2, SGO1, SHCBP1, SHMT1, SIX1, SKA1, SLC25A15, SLC30A7,
SLC35D2, SLC35G1, SLC7A5, SMCO4, SNX9, SOAT1, SPC25, SPRING1, SSX2IP, STARD7, STRADB, SULF2, SYNE2, TACC1, TACC3, TBC1D1, TEDC2, TERT, TGFBR3, TICRR, TJP2, TK1, TMC8, TMEM164, TMEM204,
TMTC1, TNFRSF21, TOP2A, TRIP13, TYMS, TYW3, UBE2C, UBR7, USP39, VAMP8, VAV3, WDR62, WWTR1, ZBTB5, ZNF365, ZNF395, ZNF512B, ZNF618, ZNF823, ZWINT

Weak evidence from PAR-CLIP, PMID 20371350 (3):
IGFBP5, RBL1, SPRTN

Weak evidence from PAR-CLIP, PMID 21572407 (6):
- OPHN1 (oligophrenin 1)
- RAB32 (RAB32, member RAS oncogene family)
- HHLA1 (HHLA1 neighbor of OC90)
- SHISA9 (shisa family member 9)
- BUB1 (BUB1 mitotic checkpoint serine/threonine kinase)
- MED21 (mediator complex subunit 21)

Weak evidence from PAR-CLIP, PMID 22012620 (4):
- C6orf47 (chromosome 6 open reading frame 47)
- CLPB (ClpB family mitochondrial disaggregase)
- RNASEH1 (ribonuclease H1)
- YY1 (YY1 transcription factor)

Weak evidence from PAR-CLIP, PMID 22291592 (3):
- INO80D (INO80 complex subunit D)
- RTKN (rhotekin)
- RGMA (repulsive guidance molecule BMP co-receptor a)

Weak evidence from PAR-CLIP, PMID 23446348 (5):
DNAJB9, KLHL42, SMIM14, TCF7L2, TMPPE

Weak evidence from PAR-CLIP, PMID 23592263 (4):
- C5orf22 (chromosome 5 open reading frame 22)
- MRRF (mitochondrial ribosome recycling factor)
- LAMC1 (laminin subunit gamma 1)
- DDAH1 (dimethylarginine dimethylaminohydrolase 1)

Weak evidence from PAR-CLIP, PMID 23708386 (1):
- GDF11 (growth differentiation factor 11)

Weak evidence from PAR-CLIP, PMID 24398324 (9):
MSANTD2, DCTN5, LYRM2, ZMAT3, EBAG9, TSKU, NAPEPLD, RPS21, CTC1

Weak evidence from PAR-CLIP, PMID 26701625 (2):
- IRF2BPL (interferon regulatory factor 2 binding protein like)
- MEX3D (mex-3 RNA binding family member D)

Weak evidence from Proteomics, PMID 21512034 (75):
PPA2, PTMS, MCM5, S100A16, TMEM33, CDH1, HNRNPL, CLIC4, PTGES2, HADHB, PIP4K2C, EIF4B, NOSIP, RAB5C, EIF3I, S100A14, MRPS9, ACTN1, PFDN2, RAVER1, TMED2, ATP5F1B, HEATR6, FEN1, NMD3,
TM9SF3, VASP, NUCB1, TIMM50, NSDHL, NUCB2, DDX21, MCM7, SEC23A, DAGLB, HACD2, TECR, ESYT2, XPO1, CDC37, KPNA2, DUT, COTL1, EPHX1, TUBB3, SURF4, MCCC2, NCAPD2, PDXDC1, PDXK,
KRT19, UGP2, PRDX3, PLIN3, ATP1A1, TUBA1B, HACD3, LASP1, LETM1, DDB1, BASP1, MAT2A, CHD4, HSP90AB1, ADI1, TM7SF2, MRPL4, IDI1, ECH1, PRRC1, GBF1, SLC1A5, EPPK1, JPT2, MTHFD1
